cytochrome P450 (cytochrome P450 78A5, CYP78A5, UniProt Q9LMX7)

Organism: Arabidopsis thaliana
EC: 1.14.-.-

Reactions catalysed:
α-pinene + Oxygen + Reduced acceptor => 2-Pinen-10-ol + Water + Acceptor
α-pinene + Oxygen + 2 Hydrogen Ion + 2 Electron => Pinocarveol + Water

Function:
Cytochrome P450 78A5 Plays a role in regulating directional growth at the meristem/organ boundary. Is required for the promotion of leaf and floral organ growth and for the prolongation of the plastochron. Promotes organ growth in a non-cell-autonomous manner and may generate a mobile growth signal distinct from the classical phytohormones that prevents premature arrest of proliferation, until the correct primordium size has been reached. Functions probably in association with CYP78A7 in regulating relative growth of the shoot apical meristem and plant organs. Is required locally in developing ovules to stimulates cell proliferation and promote seed growth (Uniprot ID: Q9LMX7).